A drug group

Class:
  Antibacterial
  DG01710  beta-Lactam antibiotic
  DG01713  Penicillin skeleton group

Name of this drug group: Carbapenem
KEGG drug group DG01458

Members:
  Meropenem
  D08185  Meropenem (INN)
  D02222  Meropenem (USP); Meropenem hydrate (JP18)  <JP/US>
  Ertapenem
  D07908  Ertapenem (INN)
  D04049  Ertapenem sodium (USAN)  <US>
  Doripenem
  D03895  Doripenem (USAN/INN)
  D01836  Doripenem hydrate (JP18)  <JP>
  D01057  Biapenem (JAN/USAN/INN)  <JP>
  Tebipenem pivoxil
  D09598  Tebipenem pivoxil (JAN/USAN/INN)  <JP>
  D11421  Tebipenem pivoxil hydrobromide (USAN)
  Imipenem
  D04515  Imipenem (INN)
  D00206  Imipenem (USP); Imipenem hydrate (JP18)
  D01048  Panipenem (JP18/INN)
  D01058  Lenapenem hydrochloride hydrate (JAN)
  D09022  Tomopenem (USAN/INN)
  D09658  Razupenem (USAN/INN)
  D09849  Ritipenem acoxil hydrate (JAN)

Comment:
  ATC code: J01DH
